EC 2.7.7.75: molybdopterin adenylyltransferase (BRENDA)
BRENDA pathways: molybdenum cofactor biosynthesis
MetaCyc pathways: bis(tungstenpterin) cofactor biosynthesis; molybdenum cofactor biosynthesis

Protein:
- CNX1 (Q39054) (domain G; commentary); Arabidopsis thaliana [Llamas 2004, Kuper 2000]
- mog (P0AF03) (K-12); Escherichia coli [Nichols 2005]
- TTHA0341 (Q5SLF2); Aquifex aeolicus [Kanaujia 2011]

Reaction and mechanism:
- ATP + H2Dtpp-mP = diphosphate + H2Dtpp-mADP (comparative analyses reveal a possible role for the N- and C-terminal residues of MoaB and MogA proteins, respectively, in stabilizing the substrate and/or product molecule in the active site); Aquifex aeolicus [Kanaujia 2011]

Natural substrates and products:
- ATP + molybdopterin -> diphosphate + adenylyl-molybdopterin; Arabidopsis thaliana, Escherichia coli [Llamas 2004, Nichols 2005, Kuper 2000]

Metals and ions:
- Mg2+ (required); Arabidopsis thaliana, Escherichia coli [Llamas 2004, Nichols 2005]
- Mn2+ (required); Arabidopsis thaliana [Llamas 2004]

Activators (+):
- diphosphate (activating by 5 units in the standard reaction set-up); Arabidopsis thaliana [Llamas 2004]

Inhibitors (-):
- diphosphate (efficient inhibition at 1-10 mM diphosphate); Arabidopsis thaliana [Llamas 2004]

KM:
- 0.062 mM for ATP (10 mM MgCl2, pH 7.2, temperature not specified in the publication); Arabidopsis thaliana [Llamas 2004]

kcat:
- 0.0012 s-1 for ATP (10 mM MgCl2, pH 7.2, temperature not specified in the publication); Arabidopsis thaliana [Llamas 2004]

Function:
- metabolism (molybdenum cofactor biosynthesis); Arabidopsis thaliana, Escherichia coli [Llamas 2004, Nichols 2005, Kuper 2000]

Variants:
- D486A (inactive); Arabidopsis thaliana [Llamas 2004]
- D515H (in Cnx1 G-domain, accumulation of molybdopterin); Arabidopsis thaliana [Kuper 2000]
- D515H (inactive); Arabidopsis thaliana [Llamas 2004]
- D515N (in Cnx1 G-domain, accumulation of molybdopterin); Arabidopsis thaliana [Kuper 2000]
- N597L (in Cnx1 G-domain, strong decrease in molybdopterin binding); Arabidopsis thaliana [Kuper 2000]
- R547E (decreased activity); Arabidopsis thaliana [Llamas 2004]
- S476A (inactive); Arabidopsis thaliana [Llamas 2004]
- S573A (inactive in absence of pyrophosphatase, decreased actitivity in presence of pyrophosphatase); Arabidopsis thaliana [Llamas 2004]
- S583A (increased activity); Arabidopsis thaliana [Llamas 2004]
- T542A (decreased activity); Arabidopsis thaliana [Llamas 2004]
- T542D (inactive); Arabidopsis thaliana [Llamas 2004]
- T542S (decreased activity); Arabidopsis thaliana [Llamas 2004]
- V557G (in Cnx1 G-domain, strong decrease in molybdopterin binding); Arabidopsis thaliana [Kuper 2000]

Subunits:
- oligomer; Aquifex aeolicus [Kanaujia 2011]

Crystal structure:
- crystal structure of AaMogA is determined at 1.7 A resolution (space group P2 resolution), or 1.9 A resolution (space group P1); Aquifex aeolicus [Kanaujia 2011]

Cloning:
- Cnx1 G-domain in pQE60; Arabidopsis thaliana [Llamas 2004, Kuper 2000]
- expressed in Escherichia coli as a His-tagged fusion protein; Aquifex aeolicus [Kanaujia 2011]

Purification:
- Ni-nitrilotriacetic acid matrix; Arabidopsis thaliana [Llamas 2004, Kuper 2000]
- using Ni-NTA chromatography; Aquifex aeolicus [Kanaujia 2011]

Names used:
- AaMogA; Aquifex aeolicus [Kanaujia 2011]
- Cnx1 (C-terminal G-domain, gene name); Arabidopsis thaliana [Llamas 2004, Kuper 2000]
- MogA; Escherichia coli [Nichols 2005]

References:
[Llamas 2004] Llamas, A.; Mendel, R.R.; Schwarz, G. Synthesis of adenylated molybdopterin: an essential step for molybdenum insertion (2004), J. Biol. Chem., 279, 55241-55246.
[Nichols 2005] Nichols, J.D.; Rajagopalan, K.V. In vitro molybdenum ligation to molybdopterin using purified components (2005), J. Biol. Chem., 280, 7817-7822.
[Kuper 2000] Kuper, J.; Palmer, T.; Mendel, R.R.; Schwarz, G. Mutations in the molybdenum cofactor biosynthetic protein Cnx1G from Arabidopsis thaliana define functions for molybdopterin binding, molybdenum insertion, and molybdenum cofactor stabilization (2000), Proc. Natl. Acad. Sci. USA, 97, 6475-6480.
[Kanaujia 2011] Kanaujia, S.P.; Jeyakanthan, J.; Shinkai, A.; Kuramitsu, S.; Yokoyama, S.; Sekar, K. Crystal structures, dynamics and functional implications of molybdenum-cofactor biosynthesis protein MogA from two thermophilic organisms (2011), Acta Crystallogr. Sect. F, 67, 2-16.